Biosynthesis of 9-methylstreptimidone in Streptomyces himastatinicus ATCC 53653

Organism: Streptomyces himastatinicus ATCC 53653 (NCBI taxon 457427)
Biosynthetic class: PKS, Type I
Locus: FR878059.1. Evidence linking the locus to the compound: Knock-out studies
Annotation: completeness complete, quality questionable.

Compounds
- 9-methylstreptimidone: C17H25NO4, 307.1784 Da; SMILES [H][C@@](O)(CC1CC(=O)NC(=O)C1)CC(=O)[C@@]([H])(C)\C=C(/C)\C=C/C; bioactivity: antifungal, cytotoxic; database ids npatlas:NPA019467

Genes, in cluster order
- CCC21111.1 (462 aa, - strand): putative peptide synthetase. predicted role: biosynthetic, additional; domain order AMP-binding
- CCC21112.1 (346 aa, - strand): putative 3-dehydroquinate synthase
- CCC21113.1 (268 aa, - strand): putative Dhna-type fructose-1,6-bisphosphate aldolase
- CCC21114.1 (201 aa, + strand): putative tryptophan repressor binding protein
- smdA (CCC21115.1; 525 aa, + strand): drug resistance transporter. role: transport (shown by knock-out)
- smdB (CCC21116.1; 302 aa, + strand): lysr family transcriptional regulator. role: regulation (shown by knock-out)
- smdC (CCC21117.1; 444 aa, - strand): signal transduction histidine kinase. predicted role: regulatory
- smdD (CCC21118.1; 234 aa, - strand): two component transcriptional regulator. role: regulation (shown by knock-out)
- smdE (CCC21119.1; 254 aa, - strand): thioesterase. role: scaffold biosynthesis (shown by knock-out); domain order Thioesterase
- smdF (CCC21120.1; 294 aa, + strand): malonyl coa-ACP transferase. role: scaffold biosynthesis (shown by knock-out); domain order PKS_AT
- smdG (CCC21121.1; 85 aa, + strand): acyl carrier protein. role: scaffold biosynthesis (shown by knock-out); domain order PP-binding
- smdH (CCC21122.1; 663 aa, + strand): amidotransferase. predicted role: biosynthetic, additional; domains GATase_7, Asn_synthase
- smdI (CCC21123.1; 6380 aa, + strand): type-I polyketide synthases. role: scaffold biosynthesis (shown by knock-out); domain order PKS_KS(Trans-AT-KS) - PKS_DH2 - PKS_KR - PKS_PP - PKS_KS(Trans-AT-KS) - PP-binding - PKS_KS(Trans-AT-KS) - PKS_DHt - PKS_KR - PKS_PP - PKS_KS(Trans-AT-KS) - Trans-AT_docking - ACP - PKS_KS(Trans-AT-KS) - Trans-AT_docking - PKS_DH2 - PKS_KR - cMT - PKS_PP
- smdJ (CCC21124.1; 213 aa, + strand): putative flavoprotein decarboxylase. predicted role: biosynthetic, additional; domains Flavoprotein
- smdK (CCC21125.1; 493 aa, + strand): putative 3-octaprenyl-4-hydroxybenzoate. role: scaffold biosynthesis (shown by knock-out)
- CCC21126.1 (180 aa, - strand): hypothetical protein
- CCC21127.1 (724 aa, - strand): hypothetical protein
- CCC21128.1 (153 aa, - strand): hypothetical protein
- CCC21129.1 (465 aa, - strand): putative monoxygenase. predicted role: biosynthetic, additional
- CCC21130.1 (277 aa, - strand): putative ABC transporter inner membrane protein. predicted role: transport
- CCC21131.1 (295 aa, - strand): putative transporter permease. predicted role: transport
- CCC21132.1 (447 aa, - strand): putative ABC transporter extracellular membrane protein. predicted role: biosynthetic, additional
- CCC21133.1 (402 aa, - strand): putative ABC transporter extracellular membrane protein. predicted role: biosynthetic, additional; domains Acyl-CoA_dh_N, Acyl-CoA_dh_1
- CCC21134.1 (397 aa, - strand): putative acyl-CoA dehydrogenase. predicted role: biosynthetic, additional; domains Acyl-CoA_dh_N, Acyl-CoA_dh_M, Acyl-CoA_dh_1
- CCC21135.1 (386 aa, - strand): putative alkanesulfonate monooxygenase. predicted role: biosynthetic, additional
- CCC21136.1 (399 aa, - strand): putative acyl-CoA dehydrogenase. predicted role: biosynthetic, additional; domains Acyl-CoA_dh_N, Acyl-CoA_dh_M, Acyl-CoA_dh_1
- CCC21137.1 (184 aa, - strand): putative NAD(P)H-dependent FMN reductase
- CCC21138.1 (405 aa, - strand): putative dibenzothiophene desulfurization enzyme C. predicted role: biosynthetic, additional; domains Acyl-CoA_dh_N, Acyl-CoA_dh_1
- CCC21139.1 (379 aa, - strand): putative alkanesulfonate monooxyhenase. predicted role: biosynthetic, additional
- CCC21140.1 (308 aa, + strand): putative LysR family transcriptional regulator. predicted role: regulatory
- CCC21141.1 (320 aa, - strand): putative G6PDH family F420-dependent oxidoreductase. predicted role: biosynthetic, additional

References: PMID 23438151